A drug group

Name of this drug group: Fosfomycin
KEGG drug group DG00633

## Members
  D04253  Fosfomycin (USAN/INN)
  D00925  Fosfomycin tromethamine (USP)  <US>
  D02187  Fosfomycin calcium hydrate (JP18)  <JP>
  D02188  Fosfomycin sodium (JP18)  <JP>
  D07995  Fosfomycin calcium

## Comment
  ATC code: J01XX01 S02AA17
